MNXR120610: 3,15-acetyldeoxynivalenol 15-esterase

Reaction: 3,15-acetyldeoxynivalenol (MNXM163176) + H2O (WATER) = 3-acetyldeoxynivalenol (MNXM164210) + H(+) (MNXM1) + acetate (MNXM26)
Mass and charge balanced.
Compounds:
- 3,15-acetyldeoxynivalenol (MNXM163176; metacycM:CPD-18418), C19H24O8, charge 0, SMILES CC(=O)OC[C@]12[C@H](O)C(=O)C(C)=C[C@H]1O[C@@H]1[C@H](OC(C)=O)C[C@@]2(C)C12CO2
- H2O (WATER; mnx:WATER), H2O, charge 0, SMILES [H]O[H]
- 3-acetyldeoxynivalenol (MNXM164210; metacycM:CPD-18419), C17H22O7, charge 0, SMILES CC(=O)O[C@@H]1C[C@@]2(C)C3(CO3)[C@@H]1O[C@@H]1C=C(C)C(=O)[C@@H](O)[C@@]12CO
- H(+) (MNXM1; mnx:PROTON), H, charge 1, SMILES [H+]
- acetate (MNXM26; chebi:30089), C2H3O2, charge -1, SMILES CC(=O)[O-]
EC numbers: 3.1.1

The same reaction in each source database:
- MetaCyc RXN-17045 (3,15-acetyldeoxynivalenol 15-esterase): 3,15-acetyldeoxynivalenol + H2O => 3-acetyldeoxynivalenol + acetate + H+
- ModelSEED rxn44352 (3,15-acetyldeoxynivalenol 15-esterase): H2O + 3,15-acetyl-deoxynivalenol = Acetate + H+ + 3-ADON
